Candidate Homo sapiens genes, from OCR of the figure and alias matching: APP, SUCLA2, FFAR3, FFAR2, PYY, GCG, GLP1R, ZGLP1, PPARA

Caption: Mode of action of SCFAs: (A) activation of GPR41 and GPR43 boosts the hormone peptide YY (PYY) and glucagon-like peptide-1 (GLP-1) production and secretion, which promotes satiety by slowing gut motility, reducing stomach emptying, and boosting insulin sensitivity, (B) SCFAs activate IGN via GPR 41, whereas the expression of IGN genes could be directly induced by butyrate and propionate via a cAMP-dependent mechanism, (C) SCFAs act on insulin signaling and adipogenesis by increasing the production and secretion of leptin via GPR 41 and GPR 43, and (D) butyrate stimulates fatty acid oxidation by inhibiting HDAC and PPARα via the AMPK pathway. Abbreviations: AMPK, AMP-activated protein kinase; GP, G-protein-coupled receptors; GLP-1, glucagon-like peptide-1; HDAC, inhibiting histone deacetylases; IGN, gluconeogenesis; PPARα, peroxisome proliferator-activated receptor alpha; PYY, hormone peptide YY; SCFA, short-chain fatty acids.
Paper: The Implication of Short-Chain Fatty Acids in Obesity and Diabetes. Oumaima Anachad, et al. Microbiol Insights. 2023;16:11786361231162720. PMC10041598, F4
Pathway figure: Implication of Short-Chain Fatty Acids in Obesity and Diabetes
